L-serine biosynthesis in Bacillus cereus (strain ATCC 10987 / NRS 248)

Class: Amino-acid biosynthesis

Sub-pathway: L-serine from 3-phospho-D-glycerate
Step 2 of 3: Phosphoserine aminotransferase, gene serC (BCE_3285), UniProt Q734W9, EC 2.6.1.52
  O-phospho-L-serine + 2-oxoglutarate = 3-phosphooxypyruvate + L-glutamate [RHEA:14329]
  4-(phosphooxy)-L-threonine + 2-oxoglutarate = (R)-3-hydroxy-2-oxo-4-phosphooxybutanoate + L-glutamate [RHEA:16573]
  Cofactors: pyridoxal 5'-phosphate
  Location: Cytoplasm
  Function: Catalyzes the reversible conversion of 3-phosphohydroxypyruvate to phosphoserine and of 3-hydroxy-2-oxo-4-phosphonooxybutanoate to phosphohydroxythreonine.
  Evidence for the pathway: by sequence model
